Organism: Homo sapiens

Ligands in cell-cell communication lists:
IL6R (Interleukin-6 receptor subunit alpha): listed by Cellinker (via LIANA)

Receptor: BTNL9
Protein name: Butyrophilin-like protein 9